Acetic Acid
Homo sapiens, Comparative Toxicogenomics Database, MeSH D019342

Acetic Acid results in increased expression of mRNA:
- GCLC, GSTP1, HDAC2 (PMID 35750087)
- GAD1, RELN (PMID 17065238)

Acetic Acid results in decreased expression of protein:
- DNMT1 (PMID 17065238)

Acetic Acid results in decreased expression of mRNA:
- TP53 (PMID 35750087)

Interactions in context:
- [ALDH1A1 protein results in increased oxidation of 4-nitrophenyl acetate] results in increased chemical synthesis of [4-nitrophenol co-treated with Acetic Acid] (PMID 25450233)
- CYP2E1 protein results in increased metabolism of Acetic Acid analog (PMID 21933969)
- Acetic Acid inhibits the reaction [[Ionomycin co-treated with Tetradecanoylphorbol Acetate] results in increased activity of NFATC2 protein] (PMID 17615583)
- POR protein results in increased metabolism of Acetic Acid analog (PMID 21933969)

Effects on cell and tissue processes:
- Acetic Acid results in decreased benzoate transport, in Caco-2 Cells (PMID 8140053)
- [Acetic Acid results in decreased benzoate transport] which results in decreased transepithelial transport, in Caco-2 Cells (PMID 8140053)
- Acetic Acid results in increased positive regulation of cell death, in Hepatocytes, Cell Line, Transformed (PMID 35750087)
- Acetic Acid results in increased positive regulation of cell death, in Hep G2 Cells (PMID 35750087)
- [2,4,5,3',4',5'-hexachlorobiphenyl affects short-chain fatty acid metabolic process] which results in increased abundance of Acetic Acid, in Feces (PMID 30813950)
- [APOE protein alternative form affects short-chain fatty acid metabolic process] which results in increased abundance of Acetic Acid, in Brain (PMID 31622728)
- [decabromodiphenyl ethane affects short-chain fatty acid metabolic process] which affects the abundance of Acetic Acid, in Colon (PMID 35961412)
- [decachlorobiphenyl affects short-chain fatty acid metabolic process] which results in decreased abundance of Acetic Acid, in Feces (PMID 30813950)
- Acetic Acid results in decreased transepithelial transport, in Caco-2 Cells (PMID 10751037)
- [Acetic Acid results in decreased transepithelial transport] which results in decreased transport of Atorvastatin, in Caco-2 Cells (PMID 10751037)
- Acetic Acid results in decreased xenobiotic transmembrane transport, in Caco-2 Cells (PMID 10751037)
- [Acetic Acid results in decreased xenobiotic transmembrane transport] which results in decreased uptake of Atorvastatin, in Caco-2 Cells (PMID 10751037)
